HOTAIR (Homo sapiens): relations recorded in Comparative Toxicogenomics Database
Gene-to-gene relations here were derived automatically, often by joining two papers through a shared chemical. They need not mean that one gene acts on the other.

HOTAIR changes the state of CASP1 [PMID 32968928]; IL1B [PMID 32968928].
HOTAIR controls expression of BMI1 [PMID 25447409]; CASP1 [PMID 32968928]; CD44 [PMID 25447409]; CDH1 [PMID 25447409, 34364922]; CDH2 [PMID 25447409]; CDKN1A [PMID 26506537]; ELAVL1 [PMID 32968928]; IL1B [PMID 32968928]; IL6 [PMID 32968928]; MIR326 [PMID 32968928]; MMP2 [PMID 34364922]; NLRP3 [PMID 32968928]; POU5F1 [PMID 25447409]; PROM1 [PMID 25447409]; PYCARD [PMID 32968928]; VIM [PMID 25447409].
HOTAIR has its expression controlled by ESR1 [PMID 24533973]; ESR2 [PMID 24533973]; IL6 [PMID 31128153]; KMT2A [PMID 24533973]; KMT2C [PMID 24533973]; MIR17 [PMID 34364922]; STAT3 [PMID 25447409].
HOTAIR is affected by 17beta-estradiol [PMID 31614463]; 17beta-hydroxy-17-methylestra-4,9,11-trien-3-one [PMID 26411689]; 2,3,7,8-tetrachlorodibenzodioxine [PMID 22574217]; Arsenic [PMID 25304211, 26772154]; N-methyl-4-phenylpyridinium [PMID 32968928]; aflatoxin B1 [PMID 27153756, 31555880]; andrographolide [PMID 31128153]; benzo[a]pyrene [PMID 27901495, 31555880]; bisphenol A [PMID 24533973, 31601247]; cantharidin [PMID 31945315]; diethylstilbestrol [PMID 24533973]; entinostat [PMID 27188386]; gold molecular entity [PMID 34973136]; nickel atom [PMID 24768652, 25583101]; paraquat [PMID 34364922]; sodium arsenite [PMID 26735578, 27287256].
HOTAIR is in a complex with CREBBP; EP300; ESR1; ESR2; KMT2A; KMT2C.